ETV6: innate immunity interactions
Curated in InnateDB. Organism: Homo sapiens.

Complex of 14 interactors (physical association). anti tag coimmunoprecipitation, epithelial cell, embryonic kidney cell line, PMID 22792062
ETV6 interacts with Irf8 (physical association). pull down, PMID 12370291